Relations of Homo sapiens SLCO1A2 in Comparative Toxicogenomics Database, through Pathway Commons
Pathway Commons computed the links between genes from records about chemicals. Many just mean that two genes share a chemical or a treatment in the cited papers.

SLCO1A2 catalyses a step that precedes the step catalysed by AOX1 [PMID 16702441, 20444863]; CYP3A4 [PMID 12920490, 15896247, 27504015]; FPGS [PMID 16702441, 20072153, 25013492]; MTHFR [PMID 15753437, 16702441, 19391036]; MTR [PMID 15753437, 16702441]; SULT1A1 [PMID 17293380, 24947867]; SULT1E1 [PMID 17293380, 24947867]; TCN2 [PMID 15753437, 16702441]; TYR [PMID 18001220, 24947867]; UGT1A1 [PMID 7263841, 8405382, 9007731, 9334206, 11442279, 12507753 and 2 more]; UGT1A10 [PMID 14557274, 24947867]; UGT1A3 [PMID 15609409, 16738032, 24947867]; UGT1A7 [PMID 14557274, 15502008, 24947867]; UGT1A8 [PMID 14557274, 15502008, 24947867]; UGT1A9 [PMID 14557274, 24947867]; UGT2B15 [PMID 7835232, 24947867].
SLCO1A2 changes the state of ABCC2 [PMID 23562342, 28867436]; ACTB [PMID 21798748, 24947867]; AHR [PMID 10359656, 14644660, 14646185, 15169886, 17869316, 19034627 and 6 more]; ALB [PMID 15884859, 16702441, 23348005, 24947867, 27605418]; ALOX5 [PMID 7577949, 21256917]; APOA1 [PMID 24947867, 24963805]; APOB [PMID 12612140, 24947867]; APP [PMID 18537544, 22115781, 24947867, 27504015]; AR [PMID 15661808, 16702441, 20148354, 24947867, 25752796]; ARHGDIB [PMID 12874837, 24947867]; ATG12 [PMID 24947867, 25293876]; ATG5 [PMID 24947867, 25293876]; ATP5F1A [PMID 21798748, 24947867]; ATP5F1B [PMID 21798748, 24947867]; AVP [PMID 3176582, 16702441]; BAD [PMID 18455702, 24947867]; BAX [PMID 18455702, 21165570, 24947867]; BCL2L1 [PMID 18455702, 24947867]; BID [PMID 16158945, 16794257, 17876056, 18359480, 18377872, 19481559 and 6 more]; BIRC5 [PMID 18377872, 24947867]; CASP10 [PMID 21933852, 24947867]; CASP3 [PMID 12672908, 12874837, 14505808, 14688022, 15583868, 15741050 and 62 more]; CASP7 [PMID 14688022, 16702441, 18483502, 18787224, 24947867, 24967384 and 1 more]; CASP8 [PMID 17548900, 18359480, 18455702, 20096292, 21165570, 23727915 and 5 more]; CASP9 [PMID 15876423, 18331776, 18455702, 18787224, 19397994, 20096292 and 11 more].
SLCO1A2 changes the state of CBR1 [PMID 24947867, 25526675, 25541467]; CCL2 [PMID 16702441, 17191019, 20816778, 21371465, 21967610, 24947867 and 2 more]; CCNB1 [PMID 19009557, 24947867]; CCND1 [PMID 22394507, 24947867]; CCNE1 [PMID 12934110, 24947867]; CDK2 [PMID 11322924, 24947867]; CDKN1A [PMID 11322924, 12934110, 24947867]; CDKN1B [PMID 11322924, 24947867]; CEBPB [PMID 21857970, 24947867, 25875015]; CHEK1 [PMID 16702441, 22484375]; COL1A1 [PMID 19814765, 24947867]; CREB1 [PMID 16702441, 25575725]; CSF2 [PMID 15180920, 18346843, 24947867]; CSNK2A1 [PMID 21798748, 24947867]; CSNK2A3 [PMID 21798748, 24947867]; CSNK2B [PMID 21798748, 24947867]; CTNNB1 [PMID 15670774, 24947867]; CXCL10 [PMID 21756928, 21967610, 24947867, 26066604]; CXCL8 [PMID 15180920, 16702441, 17588137, 17884996, 18958421, 19100307 and 11 more]; CYCS [PMID 18359480, 24947867]; CYP1A1 [PMID 10359656, 14644660, 14646185, 17869316, 19034627, 19286049 and 3 more]; CYP1A2 [PMID 10620351, 24947867]; CYP1B1 [PMID 21053930, 24947867]; DHFR [PMID 16702441, 34953855]; E2F1 [PMID 16702441, 22484375].
SLCO1A2 changes the state of EDN1 [PMID 20021702, 24947867]; EIF3F [PMID 21798748, 24947867]; EIF4E [PMID 15611226, 24947867]; EIF4EBP1 [PMID 15611226, 24947867]; EP300 [PMID 20153296, 21857970, 24947867]; ERBB2 [PMID 18655187, 24947867]; ESR1 [PMID 9751507, 11162928, 11502892, 14706564, 15182386, 15937998 and 3 more]; ESR2 [PMID 9751507, 11502892, 12224631, 14706564, 15182386, 15937998 and 2 more]; FOS [PMID 21857970, 24947867]; GPR35 [PMID 20919992, 21950657, 24947867]; GSDMD [PMID 24947867, 34791735]; HEXB [PMID 24947867, 31672514]; HIF1A [PMID 17973296, 20153296, 24947867]; HSD11B1 [PMID 24947867, 25526675]; HSP90AA1 [PMID 18655187, 21798748, 24947867]; HSPA2 [PMID 21798748, 24947867]; IDO1 [PMID 24947867, 35906875]; IFNG [PMID 16321374, 16702441]; IGFBP3 [PMID 16898267, 24947867]; IL13 [PMID 16702441, 24947867, 27605418, 31672514]; IL18 [PMID 24947867, 34791735]; IL1B [PMID 16702441, 17588137, 18946510, 18958421, 19265175, 21447443 and 8 more]; IL2 [PMID 16321374, 16702441]; IL6 [PMID 15630180, 16321374, 16426496, 16532021, 16702441, 17191106 and 15 more]; IQGAP1 [PMID 24397597, 24947867].
SLCO1A2 changes the state of JUN [PMID 10620351, 20148354, 24947867]; JUND [PMID 10620351, 24947867]; KAT2B [PMID 16702441, 22484375]; KMT2A [PMID 17468513, 24947867]; LYZ [PMID 23355332, 24947867]; MAP1LC3B [PMID 24947867, 28251795]; MAPK1 [PMID 24397597, 24947867]; MAPK3 [PMID 24397597, 24947867]; MET [PMID 24947867, 25971889]; MMP2 [PMID 21867678, 22394507, 22871832, 24001813, 24947867]; MMP9 [PMID 15135307, 22595400, 24947867]; NFKB1 [PMID 18852136, 21857970, 24947867]; NFYA [PMID 19009557, 24947867]; NOTCH1 [PMID 21498710, 24947867, 25108166]; NQO2 [PMID 15350128, 24947867]; NR1I2 [PMID 24947867, 26238175]; PARP1 [PMID 12168845, 12874837, 14625852, 14688022, 15741050, 16702441 and 33 more]; PDGFB [PMID 9581680, 24947867]; PGR [PMID 16702441, 25752796]; PLAT [PMID 18419748, 24947867]; PON1 [PMID 15169886, 20728021, 24947867]; POTEE [PMID 24947867, 33765217]; PPP3CA [PMID 19880376, 24947867]; PPP3R1 [PMID 19880376, 24947867]; PTGS2 [PMID 21857970, 24947867, 27279714].
SLCO1A2 changes the state of PTK2 [PMID 10697531, 12826665, 14750173, 15538571, 15583868, 16118406 and 46 more]; RB1 [PMID 16702441, 22484375]; RELA [PMID 18852136, 21857970, 24947867]; RUVBL2 [PMID 21798748, 24947867]; S100A4 [PMID 21924240, 24947867]; SF3B3 [PMID 21798748, 24947867]; SHBG [PMID 24947867, 25349334]; SMAD2 [PMID 15580028, 24947867]; SMAD3 [PMID 15580028, 24947867]; SMAD4 [PMID 15580028, 24947867]; SNCA [PMID 20150427, 24947867]; SOD2 [PMID 16702441, 25575725]; SP1 [PMID 15661808, 18377872, 18419748, 20148354, 24947867]; SREBF2 [PMID 20728021, 24947867]; ST13 [PMID 18655187, 24947867]; STAT1 [PMID 16077199, 24947867]; STAT3 [PMID 22394507, 24947867]; TCF4 [PMID 15670774, 24947867]; TGFB1 [PMID 7780149, 8157359, 24947867]; TGM2 [PMID 23117658, 24947867]; TNF [PMID 14965870, 16321374, 16702441, 17588137, 18958421, 19135038 and 9 more]; TNFRSF11B [PMID 15593184, 16702441]; TP53 [PMID 19424582, 24947867]; TRADD [PMID 16077199, 24947867]; UBA1 [PMID 21798748, 24947867].
SLCO1A2 changes the state of VEGFA [PMID 17973296, 19729006, 20153296, 23094058, 24947867]; VHL [PMID 17973296, 24947867]; XBP1 [PMID 19017364, 19428936, 22115781, 24947867].
SLCO1A2 controls consumption of trospium chloride [PMID 25466967].
SLCO1A2 has its expression controlled by NOG [PMID 27188386]; VDR [PMID 22474172].
SLCO1A2 has its state changed by ALDH1A1 [PMID 22474172, 27793605]; ALDH1A2 [PMID 10862743, 12547725, 16166285, 16368932, 16818722, 16982809 and 4 more]; ALDH1A3 [PMID 16207763, 16836633, 17473173, 17526768, 18831967, 21138835 and 1 more]; CYP26A1 [PMID 18059332, 22474172]; CYP26B1 [PMID 22474172, 29379198]; HCAR2 [PMID 16386710, 22474172]; HCAR3 [PMID 16386710, 22474172]; HMOX1 [PMID 21660147, 22474172]; PPARG [PMID 22474172]; PTGDS [PMID 16386710, 22474172]; PTGS1 [PMID 16386710, 22474172]; RDH10 [PMID 16982809, 22474172]; SDR16C5 [PMID 22474172, 27793605].
SLCO1A2 is affected by (+)-artemisinin [PMID 27504015]; 17alpha-ethynylestradiol [PMID 27090119, 27743861]; 7-Hydroxymethotrexate [PMID 16702441]; Mefloquine [PMID 27504015]; Omeprazole [PMID 19118567]; Verapamil [PMID 24947867]; acrylamide [PMID 28959563, 32763439]; aflatoxin B1 [PMID 27153756]; all-trans-retinoic acid [PMID 22474172]; benzo[a]pyrene [PMID 27901495]; bis(2-ethylhexyl) phthalate [PMID 31163220]; bromosulfophthalein [PMID 24947867]; calciol [PMID 22474172]; calcitriol [PMID 16002434, 27107558]; carbamazepine [PMID 17112801]; carmustine [PMID 15980968]; chloroquine [PMID 27504015]; curcumin [PMID 18421014]; diosmetin [PMID 28867436]; dorsomorphin [PMID 27188386]; imidazopyrazole [PMID 30388846]; methotrexate [PMID 16702441]; methylmercury chloride [PMID 28001369]; naringin [PMID 24947867, 25466967, 27504015]; okadaic acid [PMID 31926150].
SLCO1A2 is affected by perfluorodecanoic acid [PMID 20639259]; phenylmercury acetate [PMID 26272509, 27188386]; pregnenolone 16alpha-carbonitrile [PMID 19118567]; pyrimethamine [PMID 27504015]; quinine [PMID 27504015]; sodium arsenite [PMID 28589171]; testosterone enanthate [PMID 17440010]; trospium chloride [PMID 25466967]; valproic acid [PMID 24935251, 25979313, 26272509, 27188386, 28001369]; vorinostat [PMID 27188386].
SLCO1A2 is in a complex with RXRA; VDR.